# CtsR regulon

Organism: Staphylococcus haemolyticus JCSC1435
Source: RegPrecise 3
Regulator type: Transcription factor
Regulation mode: repressor
Size: 13 genes in 6 operons
Method: comparative genomics reconstruction; positions are relative to the first gene's start codon

Regulated operons:
- SA1838. Site: AATCAAATTTGGTCAAT at -106 (score 4.9). Genes: SA1838 (SH1000): hypothetical protein.
- hrcA-grpE-dnaK-dnaJ. Site: GTTGACTTACTTTGACC at -73 (score 5.5). Genes: hrcA (SH1334): heat-inducible transcriptional repressor HrcA; grpE (SH1335): heat shock molecular chaperone protein GrpE; dnaK (SH1336): chaperone protein DnaK; dnaJ (SH1337): chaperone protein DnaJ.
- groES-groEL. Site: ATTGACCAAATTTGATT at -86 (score 5.5). Genes: groES (SH1001): GroES protein; groEL (SH1002): groEL protein (60 kDa chaperonin,Heat shock protein 60).
- ctsR-SA0481-SA0482-clpC. Sites: GGTCAAAGATGCTCATA at -53 (score 5); AGTCAAAGAAGGTCAAA at -30 (score 6.1). Genes: ctsR (SH2487): transcriptional regulator CtsR; SA0481 (SH2486): UvrB/UvrC domain protein; SA0482 (SH2485): putative ATP:guanido phosphotransferase; clpC (SH2484): putative stress response-related Clp ATPas.
- clpP. Site: TTTGACCATTTTTGACT at -65 (score 5.9). Genes: clpP (SH2121): ATP-dependent protease proteolytic subunit ClpP.
- clpB. Site: GGTCAAAGAAAGTCAAA at -70 (score 6.1). Genes: clpB (SH1975): ClpB chaperone.

Biological process: Heat shock response
Effector: Heat shock
Regulator family: CtsR
Regulator locus tag: SH2487
Regulog: CtsR - Staphylococcaceae
